DRC2 (coiled-coil domain containing 65)
Signalling relations curated in SPIKE. Organism: Homo sapiens.

- Upstream: ATF1 activates (+) DRC2 by transcription regulation [Jishage 2003, PMID 12527906]